IRAK2: innate immunity interactions
Curated in InnateDB. Organism: Homo sapiens.

IRAK2 physically associates with IRAK1 (physical association). Split renilla luciferase complementation, epithelial cell, embryonic kidney cell line, PMID 24973222
IRAK2 physically associates with IRAK2 (physical association). Split renilla luciferase complementation, epithelial cell, embryonic kidney cell line, PMID 24973222
IRAK2 physically associates with IRAK4 (physical association). Split renilla luciferase complementation, epithelial cell, embryonic kidney cell line, PMID 24973222
IRAK2 physically associates with TRAF6 (physical association). Split renilla luciferase complementation, epithelial cell, embryonic kidney cell line, PMID 24973222